Organism: Homo sapiens
Source: HPMR, subclass

Members (13):
1. EPHA1, EPHA2, EPHA3, EPHA4, EPHA5, EPHA6, EPHA7, EPHA8, EPHB1, EPHB2, EPHB3, EPHB4, EPHB6

Category: EPHRIN